Hydrogen Peroxide (part 10 of 11)
Rattus norvegicus, Comparative Toxicogenomics Database, MeSH D006861

- Hydrogen Peroxide results in increased positive regulation of mitochondrial fission, in Myocytes, Cardiac, Cells, Cultured (PMID 23867156)
- MFF protein promotes the reaction [Hydrogen Peroxide results in increased positive regulation of mitochondrial fission], in Myocytes, Cardiac, Cells, Cultured (PMID 23867156)
- MIR761 mRNA promotes the reaction [Hydrogen Peroxide results in increased positive regulation of mitochondrial fission], in Myocytes, Cardiac, Cells, Cultured (PMID 23867156)
- 3,5-dicaffeoylquinic acid methyl ester inhibits the reaction [Hydrogen Peroxide results in decreased positive regulation of mitochondrial membrane potential], in PC12 Cells (PMID 25451577)
- 6-hydroxy-2,5,7,8-tetramethylchroman-2-carboxylic acid inhibits the reaction [[Hydrogen Peroxide co-treated with Enzymes and Coenzymes] promotes the reaction [Flutamide results in decreased positive regulation of mitochondrial membrane potential]], in Hepatocytes, Cells, Cultured (PMID 25371773)
- Acetylcysteine inhibits the reaction [[Hydrogen Peroxide co-treated with Enzymes and Coenzymes] promotes the reaction [Flutamide results in decreased positive regulation of mitochondrial membrane potential]], in Hepatocytes, Cells, Cultured (PMID 25371773)
- caffeic acid inhibits the reaction [Hydrogen Peroxide promotes the reaction [Glyoxal results in decreased positive regulation of mitochondrial membrane potential]], in Hepatocytes, Cells, Cultured (PMID 25446858)
- caffeic acid inhibits the reaction [Hydrogen Peroxide promotes the reaction [Pyruvaldehyde results in decreased positive regulation of mitochondrial membrane potential]], in Hepatocytes, Cells, Cultured (PMID 25446858)
- ethyl ferulate inhibits the reaction [Hydrogen Peroxide promotes the reaction [Glyoxal results in decreased positive regulation of mitochondrial membrane potential]], in Hepatocytes, Cells, Cultured (PMID 25446858)
- ethyl ferulate inhibits the reaction [Hydrogen Peroxide promotes the reaction [Pyruvaldehyde results in decreased positive regulation of mitochondrial membrane potential]], in Hepatocytes, Cells, Cultured (PMID 25446858)
- ferulaldehyde inhibits the reaction [Hydrogen Peroxide promotes the reaction [Glyoxal results in decreased positive regulation of mitochondrial membrane potential]], in Hepatocytes, Cells, Cultured (PMID 25446858)
- ferulaldehyde inhibits the reaction [Hydrogen Peroxide promotes the reaction [Pyruvaldehyde results in decreased positive regulation of mitochondrial membrane potential]], in Hepatocytes, Cells, Cultured (PMID 25446858)
- ferulic acid inhibits the reaction [Hydrogen Peroxide promotes the reaction [Glyoxal results in decreased positive regulation of mitochondrial membrane potential]], in Hepatocytes, Cells, Cultured (PMID 25446858)
- ferulic acid inhibits the reaction [Hydrogen Peroxide promotes the reaction [Pyruvaldehyde results in decreased positive regulation of mitochondrial membrane potential]], in Hepatocytes, Cells, Cultured (PMID 25446858)
- [Hydrogen Peroxide co-treated with Enzymes and Coenzymes] promotes the reaction [Flutamide results in decreased positive regulation of mitochondrial membrane potential], in Hepatocytes, Cells, Cultured (PMID 25371773)
- Hydrogen Peroxide promotes the reaction [Glyoxal results in decreased positive regulation of mitochondrial membrane potential], in Hepatocytes, Cells, Cultured (PMID 25446858)
- Hydrogen Peroxide promotes the reaction [Pyruvaldehyde results in decreased positive regulation of mitochondrial membrane potential], in Hepatocytes, Cells, Cultured (PMID 25446858)
- Hydrogen Peroxide results in decreased positive regulation of mitochondrial membrane potential, in PC12 Cells (PMID 24437944, 25451577)
- methyl ferulate inhibits the reaction [Hydrogen Peroxide promotes the reaction [Glyoxal results in decreased positive regulation of mitochondrial membrane potential]], in Hepatocytes, Cells, Cultured (PMID 25446858)
- methyl ferulate inhibits the reaction [Hydrogen Peroxide promotes the reaction [Pyruvaldehyde results in decreased positive regulation of mitochondrial membrane potential]], in Hepatocytes, Cells, Cultured (PMID 25446858)
- N,N'-diphenyl-4-phenylenediamine inhibits the reaction [[Hydrogen Peroxide co-treated with Enzymes and Coenzymes] promotes the reaction [Flutamide results in decreased positive regulation of mitochondrial membrane potential]], in Hepatocytes, Cells, Cultured (PMID 25371773)
- notoginsenoside R1 inhibits the reaction [Hydrogen Peroxide results in decreased positive regulation of mitochondrial membrane potential], in PC12 Cells (PMID 24437944)
- p-coumaric acid inhibits the reaction [Hydrogen Peroxide promotes the reaction [Glyoxal results in decreased positive regulation of mitochondrial membrane potential]], in Hepatocytes, Cells, Cultured (PMID 25446858)
- p-coumaric acid inhibits the reaction [Hydrogen Peroxide promotes the reaction [Pyruvaldehyde results in decreased positive regulation of mitochondrial membrane potential]], in Hepatocytes, Cells, Cultured (PMID 25446858)
- Propylthiouracil inhibits the reaction [[Hydrogen Peroxide co-treated with Enzymes and Coenzymes] promotes the reaction [Flutamide results in decreased positive regulation of mitochondrial membrane potential]], in Hepatocytes, Cells, Cultured (PMID 25371773)
- Resveratrol inhibits the reaction [[Hydrogen Peroxide co-treated with Enzymes and Coenzymes] promotes the reaction [Flutamide results in decreased positive regulation of mitochondrial membrane potential]], in Hepatocytes, Cells, Cultured (PMID 25371773)
- tempol inhibits the reaction [[Hydrogen Peroxide co-treated with Enzymes and Coenzymes] promotes the reaction [Flutamide results in decreased positive regulation of mitochondrial membrane potential]], in Hepatocytes, Cells, Cultured (PMID 25371773)
- 5-chloro-2-(3-(4-phenyl-3,6-dihydro-1(2H)-pyridinyl)propyl)-4(3H)-quinazolinone inhibits the reaction [Hydrogen Peroxide results in increased positive regulation of NAD metabolic process], in PC12 Cells (PMID 15075382)
- 5-chloro-2-(3-(4-phenyl-3,6-dihydro-1(2H)-pyridinyl)propyl)-4(3H)-quinazolinone inhibits the reaction [[Hydrogen Peroxide results in increased positive regulation of NAD metabolic process] which results in decreased abundance of NAD], in PC12 Cells (PMID 15075382)
- Hydrogen Peroxide results in increased positive regulation of NAD metabolic process, in PC12 Cells (PMID 15075382)
- [Hydrogen Peroxide results in increased positive regulation of NAD metabolic process] which results in decreased abundance of NAD, in PC12 Cells (PMID 15075382)
- Hydrogen Peroxide results in increased positive regulation of necrotic cell death, in Cerebral Cortex, Neurons, Cells, Cultured (PMID 22934841)
- Hydrogen Peroxide results in increased positive regulation of necrotic cell death, in Cerebellar Cortex, Interneurons, Cells, Cultured (PMID 15686499)
- Hydrogen Peroxide results in increased positive regulation of necrotic cell death, in Cerebral Cortex, Astrocytes, Cells, Cultured (PMID 26702581)
- tetrakis(N-methyl-4-pyridiniumyl)porphine manganese(III) complex inhibits the reaction [Hydrogen Peroxide results in increased positive regulation of necrotic cell death], in Cerebral Cortex, Neurons, Cells, Cultured (PMID 22934841)
- 4-amylcinnamoylanthranilic acid inhibits the reaction [Hydrogen Peroxide results in increased positive regulation of neuron death], in Pars Compacta, Dopaminergic Neurons (PMID 34958835)
- [Fluorescent Dyes binds to Hydrogen Peroxide] inhibits the reaction [Oxidopamine results in increased positive regulation of neuron death], in Pars Compacta, Dopaminergic Neurons (PMID 34958835)
- Hydrogen Peroxide results in increased positive regulation of neuron death, in Pars Compacta, Dopaminergic Neurons (PMID 34958835)
- 3,5-dicaffeoylquinic acid methyl ester inhibits the reaction [Hydrogen Peroxide results in increased positive regulation of NIK/NF-kappaB signaling], in PC12 Cells (PMID 25451577)
- Hydrogen Peroxide results in increased positive regulation of NIK/NF-kappaB signaling, in PC12 Cells (PMID 25451577)
- Hydrogen Peroxide results in increased positive regulation of oxidative stress-induced neuron intrinsic apoptotic signaling pathway, in PC12 Cells (PMID 25975093)
- MTOR protein inhibits the reaction [[Rotenone results in increased abundance of Hydrogen Peroxide] which results in increased positive regulation of oxidative stress-induced neuron intrinsic apoptotic signaling pathway], in Neurons (PMID 25304210)
- MTOR protein inhibits the reaction [[Rotenone results in increased abundance of Hydrogen Peroxide] which results in increased positive regulation of oxidative stress-induced neuron intrinsic apoptotic signaling pathway], in PC12 Cells (PMID 25304210)
- [Rotenone results in increased abundance of Hydrogen Peroxide] which results in increased positive regulation of oxidative stress-induced neuron intrinsic apoptotic signaling pathway, in PC12 Cells (PMID 25304210)
- [Rotenone results in increased abundance of Hydrogen Peroxide] which results in increased positive regulation of oxidative stress-induced neuron intrinsic apoptotic signaling pathway, in Neurons (PMID 25304210)
- RPS6KB1 protein inhibits the reaction [[Rotenone results in increased abundance of Hydrogen Peroxide] which results in increased positive regulation of oxidative stress-induced neuron intrinsic apoptotic signaling pathway], in Neurons (PMID 25304210)
- RPS6KB1 protein inhibits the reaction [[Rotenone results in increased abundance of Hydrogen Peroxide] which results in increased positive regulation of oxidative stress-induced neuron intrinsic apoptotic signaling pathway], in PC12 Cells (PMID 25304210)
- torularhodin inhibits the reaction [Hydrogen Peroxide results in increased positive regulation of oxidative stress-induced neuron intrinsic apoptotic signaling pathway], in PC12 Cells (PMID 25975093)
- 2-(4-nitrophenyl)-4-(4-fluorophenyl)-5-(4-pyridinyl)-1H-imidazole inhibits the reaction [Hydrogen Peroxide results in increased positive regulation of p38MAPK cascade], in PC12 Cells (PMID 19038359)
- 3,5-dicaffeoylquinic acid methyl ester inhibits the reaction [Hydrogen Peroxide results in increased positive regulation of p38MAPK cascade], in PC12 Cells (PMID 25451577)
- Acetylcysteine inhibits the reaction [Hydrogen Peroxide results in increased positive regulation of p38MAPK cascade], in PC12 Cells (PMID 19038359)
- Acetylcysteine inhibits the reaction [Hydrogen Peroxide results in increased positive regulation of p38MAPK cascade], in Oligodendroglia, Cells, Cultured (PMID 15228596)
- Acetylcysteine inhibits the reaction [Hydrogen Peroxide results in increased positive regulation of p38MAPK cascade], in Oligodendrocyte Precursor Cells, Cells, Cultured (PMID 15228596)
- Hydrogen Peroxide results in increased positive regulation of p38MAPK cascade, in PC12 Cells (PMID 16362428, 19038359, 25451577)
- Hydrogen Peroxide results in increased positive regulation of p38MAPK cascade, in Oligodendroglia, Cells, Cultured (PMID 15228596)
- Hydrogen Peroxide results in increased positive regulation of p38MAPK cascade, in Oligodendrocyte Precursor Cells, Cells, Cultured (PMID 15228596)
- PPP2CA protein inhibits the reaction [Hydrogen Peroxide results in increased positive regulation of p38MAPK cascade], in PC12 Cells (PMID 19038359)
- PPP5C protein inhibits the reaction [Hydrogen Peroxide results in increased positive regulation of p38MAPK cascade], in PC12 Cells (PMID 19038359)
- Pramipexole inhibits the reaction [Hydrogen Peroxide results in increased positive regulation of p38MAPK cascade], in PC12 Cells (PMID 16362428)
- benzoylcarbonyl-aspartyl-glutamyl-valyl-aspartyl-fluoromethyl ketone inhibits the reaction [[Hydrogen Peroxide co-treated with Cholesterol] results in decreased positive regulation of phospholipid scramblase activity], in Erythrocytes (PMID 20946910)
- [Hydrogen Peroxide co-treated with Cholesterol] results in decreased positive regulation of phospholipid scramblase activity, in Erythrocytes (PMID 20946910)
- benzoylcarbonyl-aspartyl-glutamyl-valyl-aspartyl-fluoromethyl ketone inhibits the reaction [[Hydrogen Peroxide co-treated with Cholesterol] results in decreased positive regulation of phospholipid translocation], in Erythrocytes (PMID 20946910)
- [Hydrogen Peroxide co-treated with Cholesterol] results in decreased positive regulation of phospholipid translocation, in Erythrocytes (PMID 20946910)
- BACH1 protein inhibits the reaction [SIRT6 protein promotes the reaction [Hydrogen Peroxide results in increased positive regulation of protein import into nucleus]], in Retinal Ganglion Cells, Cells, Cultured (PMID 30660577)
- BACH1 protein inhibits the reaction [SIRT6 protein promotes the reaction [[Hydrogen Peroxide results in increased positive regulation of protein import into nucleus] which affects the localization of NFE2L2]], in Retinal Ganglion Cells, Cells, Cultured (PMID 30660577)
- Hydrogen Peroxide results in increased positive regulation of protein import into nucleus, in Retinal Ganglion Cells, Cells, Cultured (PMID 30660577)
- [Hydrogen Peroxide results in increased positive regulation of protein import into nucleus] which affects the localization of NFE2L2, in Retinal Ganglion Cells, Cells, Cultured (PMID 30660577)
- SIRT6 protein promotes the reaction [Hydrogen Peroxide results in increased positive regulation of protein import into nucleus], in Retinal Ganglion Cells, Cells, Cultured (PMID 30660577)
- SIRT6 protein promotes the reaction [[Hydrogen Peroxide results in increased positive regulation of protein import into nucleus] which affects the localization of NFE2L2], in Retinal Ganglion Cells, Cells, Cultured (PMID 30660577)
- Hydrogen Peroxide results in increased positive regulation of protein localization to nucleus, in Retinal Ganglion Cells, Cells, Cultured (PMID 32275923)
- [Hydrogen Peroxide results in increased positive regulation of protein localization to nucleus] which affects the localization of NFE2L2 protein, in Retinal Ganglion Cells, Cells, Cultured (PMID 32275923)
- KEAP1 protein inhibits the reaction [SESN2 protein promotes the reaction [Hydrogen Peroxide results in increased positive regulation of protein localization to nucleus]], in Retinal Ganglion Cells, Cells, Cultured (PMID 32275923)
- KEAP1 protein inhibits the reaction [SESN2 protein promotes the reaction [[Hydrogen Peroxide results in increased positive regulation of protein localization to nucleus] which affects the localization of NFE2L2 protein]], in Retinal Ganglion Cells, Cells, Cultured (PMID 32275923)
- SESN2 protein promotes the reaction [Hydrogen Peroxide results in increased positive regulation of protein localization to nucleus], in Retinal Ganglion Cells, Cells, Cultured (PMID 32275923)
- SESN2 protein promotes the reaction [[Hydrogen Peroxide results in increased positive regulation of protein localization to nucleus] which affects the localization of NFE2L2 protein], in Retinal Ganglion Cells, Cells, Cultured (PMID 32275923)
- Ethanol inhibits the reaction [Hydrogen Peroxide results in increased positive regulation of protein serine/threonine kinase activity], in Hepatocytes, Cell Line, Tumor (PMID 20224005)
- fumonisin B1 inhibits the reaction [Ethanol inhibits the reaction [Hydrogen Peroxide results in increased positive regulation of protein serine/threonine kinase activity]], in Hepatocytes, Cell Line, Tumor (PMID 20224005)
- Hydrogen Peroxide results in increased positive regulation of protein serine/threonine kinase activity, in Hepatocytes, Cell Line, Tumor (PMID 20224005)
- Imipramine inhibits the reaction [Ethanol inhibits the reaction [Hydrogen Peroxide results in increased positive regulation of protein serine/threonine kinase activity]], in Hepatocytes, Cell Line, Tumor (PMID 20224005)
- 6-hydroxy-2,5,7,8-tetramethylchroman-2-carboxylic acid inhibits the reaction [Hydrogen Peroxide results in increased positive regulation of reactive oxygen species biosynthetic process], in Liver, Cell Line (PMID 29964313)
- Acetylcysteine inhibits the reaction [Hydrogen Peroxide results in increased positive regulation of reactive oxygen species biosynthetic process], in PC12 Cells (PMID 19038359)
- Acetylcysteine inhibits the reaction [Hydrogen Peroxide results in increased positive regulation of reactive oxygen species biosynthetic process], in Liver, Cell Line (PMID 29964313)
- BACH1 protein inhibits the reaction [SIRT6 protein inhibits the reaction [Hydrogen Peroxide results in increased positive regulation of reactive oxygen species biosynthetic process]], in Retinal Ganglion Cells, Cells, Cultured (PMID 30660577)
- benzoylcarbonyl-aspartyl-glutamyl-valyl-aspartyl-fluoromethyl ketone inhibits the reaction [Hydrogen Peroxide results in increased positive regulation of reactive oxygen species biosynthetic process], in PC12 Cells (PMID 16362428)
- benzyloxycarbonyl-isoleucyl-glutamyl-threonyl-aspartic acid fluoromethyl ketone inhibits the reaction [Hydrogen Peroxide results in increased positive regulation of reactive oxygen species biosynthetic process], in PC12 Cells (PMID 16362428)
- caffeic acid inhibits the reaction [Hydrogen Peroxide promotes the reaction [Glyoxal results in increased positive regulation of reactive oxygen species biosynthetic process]], in Hepatocytes, Cells, Cultured (PMID 25446858)
- caffeic acid inhibits the reaction [Hydrogen Peroxide promotes the reaction [Pyruvaldehyde results in increased positive regulation of reactive oxygen species biosynthetic process]], in Hepatocytes, Cells, Cultured (PMID 25446858)
- Cyclosporine promotes the reaction [[Auranofin results in increased positive regulation of reactive oxygen species biosynthetic process] which results in increased abundance of Hydrogen Peroxide], in Mitochondria, Heart (PMID 26975474)
- ethyl ferulate inhibits the reaction [Hydrogen Peroxide promotes the reaction [Glyoxal results in increased positive regulation of reactive oxygen species biosynthetic process]], in Hepatocytes, Cells, Cultured (PMID 25446858)
- ethyl ferulate inhibits the reaction [Hydrogen Peroxide promotes the reaction [Pyruvaldehyde results in increased positive regulation of reactive oxygen species biosynthetic process]], in Hepatocytes, Cells, Cultured (PMID 25446858)
- ferulaldehyde inhibits the reaction [Hydrogen Peroxide promotes the reaction [Glyoxal results in increased positive regulation of reactive oxygen species biosynthetic process]], in Hepatocytes, Cells, Cultured (PMID 25446858)
- ferulaldehyde inhibits the reaction [Hydrogen Peroxide promotes the reaction [Pyruvaldehyde results in increased positive regulation of reactive oxygen species biosynthetic process]], in Hepatocytes, Cells, Cultured (PMID 25446858)
- ferulic acid inhibits the reaction [Hydrogen Peroxide promotes the reaction [Glyoxal results in increased positive regulation of reactive oxygen species biosynthetic process]], in Hepatocytes, Cells, Cultured (PMID 25446858)
- ferulic acid inhibits the reaction [Hydrogen Peroxide promotes the reaction [Pyruvaldehyde results in increased positive regulation of reactive oxygen species biosynthetic process]], in Hepatocytes, Cells, Cultured (PMID 25446858)
- geraniol inhibits the reaction [Hydrogen Peroxide results in increased positive regulation of reactive oxygen species biosynthetic process], in Heart Ventricles, Myocytes, Cardiac, Cells, Cultured (PMID 28131760)
- Hydrogen Peroxide affects positive regulation of reactive oxygen species biosynthetic process, in Astrocytes, Cell Line (PMID 23691207)
- Hydrogen Peroxide affects positive regulation of reactive oxygen species biosynthetic process, in Embryonic Structures, Myocytes, Cardiac, Cell Line (PMID 23891692)
- Hydrogen Peroxide promotes the reaction [Glyoxal results in increased positive regulation of reactive oxygen species biosynthetic process], in Hepatocytes, Cells, Cultured (PMID 25446858)
- Hydrogen Peroxide promotes the reaction [Pyruvaldehyde results in increased positive regulation of reactive oxygen species biosynthetic process], in Hepatocytes, Cells, Cultured (PMID 25446858)
- Hydrogen Peroxide results in increased positive regulation of reactive oxygen species biosynthetic process, in Skull, Osteoblasts, Cells, Cultured (PMID 25726415)
- Hydrogen Peroxide results in increased positive regulation of reactive oxygen species biosynthetic process, in Cerebellar Cortex, Interneurons, Cells, Cultured (PMID 24929095)
- Hydrogen Peroxide results in increased positive regulation of reactive oxygen species biosynthetic process, in PC12 Cells (PMID 16362428, 19038359, 24437944)
- Hydrogen Peroxide results in increased positive regulation of reactive oxygen species biosynthetic process, in Myoblasts, Cell Line (PMID 24889822)
- Hydrogen Peroxide results in increased positive regulation of reactive oxygen species biosynthetic process, in Cerebral Cortex, Astrocytes, Cells, Cultured (PMID 26702581)
- Hydrogen Peroxide results in increased positive regulation of reactive oxygen species biosynthetic process, in Dopaminergic Neurons, Cell Line (PMID 26141520)
- Hydrogen Peroxide results in increased positive regulation of reactive oxygen species biosynthetic process, in Liver, Cell Line (PMID 29964313)
- Hydrogen Peroxide results in increased positive regulation of reactive oxygen species biosynthetic process, in Retinal Ganglion Cells, Cells, Cultured (PMID 30660577, 32275923)
- Hydrogen Peroxide results in increased positive regulation of reactive oxygen species biosynthetic process, in Heart Ventricles, Myocytes, Cardiac, Cells, Cultured (PMID 28131760)
- Hydrogen Peroxide results in increased positive regulation of reactive oxygen species biosynthetic process, in Astrocytes, Cells, Cultured (PMID 32004531)
- KEAP1 protein inhibits the reaction [SESN2 protein inhibits the reaction [Hydrogen Peroxide results in increased positive regulation of reactive oxygen species biosynthetic process]], in Retinal Ganglion Cells, Cells, Cultured (PMID 32275923)
- methyl ferulate inhibits the reaction [Hydrogen Peroxide promotes the reaction [Glyoxal results in increased positive regulation of reactive oxygen species biosynthetic process]], in Hepatocytes, Cells, Cultured (PMID 25446858)
- methyl ferulate inhibits the reaction [Hydrogen Peroxide promotes the reaction [Pyruvaldehyde results in increased positive regulation of reactive oxygen species biosynthetic process]], in Hepatocytes, Cells, Cultured (PMID 25446858)
- NFE2L2 protein promotes the reaction [SIRT6 protein inhibits the reaction [Hydrogen Peroxide results in increased positive regulation of reactive oxygen species biosynthetic process]], in Retinal Ganglion Cells, Cells, Cultured (PMID 30660577)
- Nitric Oxide inhibits the reaction [Hydrogen Peroxide results in increased positive regulation of reactive oxygen species biosynthetic process], in Skull, Osteoblasts, Cells, Cultured (PMID 25726415)
- notoginsenoside R1 inhibits the reaction [Hydrogen Peroxide results in increased positive regulation of reactive oxygen species biosynthetic process], in PC12 Cells (PMID 24437944)
- p-coumaric acid inhibits the reaction [Hydrogen Peroxide promotes the reaction [Glyoxal results in increased positive regulation of reactive oxygen species biosynthetic process]], in Hepatocytes, Cells, Cultured (PMID 25446858)
- p-coumaric acid inhibits the reaction [Hydrogen Peroxide promotes the reaction [Pyruvaldehyde results in increased positive regulation of reactive oxygen species biosynthetic process]], in Hepatocytes, Cells, Cultured (PMID 25446858)
- Penicillamine inhibits the reaction [Hydrogen Peroxide results in increased positive regulation of reactive oxygen species biosynthetic process], in Liver, Cell Line (PMID 29964313)
- [Potassium Dichromate results in increased positive regulation of reactive oxygen species biosynthetic process] which results in increased abundance of Hydrogen Peroxide, in Sertoli Cells (PMID 28192182)
- Pramipexole inhibits the reaction [Hydrogen Peroxide results in increased positive regulation of reactive oxygen species biosynthetic process], in PC12 Cells (PMID 16362428)
- pyrazolanthrone inhibits the reaction [Hydrogen Peroxide results in increased positive regulation of reactive oxygen species biosynthetic process], in PC12 Cells (PMID 16362428)
- Resveratrol inhibits the reaction [Hydrogen Peroxide affects positive regulation of reactive oxygen species biosynthetic process], in Astrocytes, Cell Line (PMID 23691207)
- SB 203580 inhibits the reaction [Hydrogen Peroxide results in increased positive regulation of reactive oxygen species biosynthetic process], in PC12 Cells (PMID 16362428)
- SESN2 protein inhibits the reaction [Hydrogen Peroxide results in increased positive regulation of reactive oxygen species biosynthetic process], in Retinal Ganglion Cells, Cells, Cultured (PMID 32275923)
- SIRT6 protein inhibits the reaction [Hydrogen Peroxide results in increased positive regulation of reactive oxygen species biosynthetic process], in Retinal Ganglion Cells, Cells, Cultured (PMID 30660577)
- [Thiazoles analog binds to indoline analog] inhibits the reaction [SESN2 protein inhibits the reaction [Hydrogen Peroxide results in increased positive regulation of reactive oxygen species biosynthetic process]], in Retinal Ganglion Cells, Cells, Cultured (PMID 32275923)
- [Thiazoles analog binds to indoline analog] promotes the reaction [Hydrogen Peroxide results in increased positive regulation of reactive oxygen species biosynthetic process], in Retinal Ganglion Cells, Cells, Cultured (PMID 32275923)
- zinc protoporphyrin promotes the reaction [Hydrogen Peroxide affects positive regulation of reactive oxygen species biosynthetic process], in Astrocytes, Cell Line (PMID 23691207)
- 3,5-dicaffeoylquinic acid methyl ester inhibits the reaction [Hydrogen Peroxide results in decreased positive regulation of superoxide dismutase activity], in PC12 Cells (PMID 25451577)
- Hydrogen Peroxide results in decreased positive regulation of superoxide dismutase activity, in PC12 Cells (PMID 25451577)
- Hydrogen Peroxide results in increased positive regulation of transcription from RNA polymerase II promoter in response to oxidative stress, in PC12 Cells (PMID 24437944)
- notoginsenoside R1 promotes the reaction [Hydrogen Peroxide results in increased positive regulation of transcription from RNA polymerase II promoter in response to oxidative stress], in PC12 Cells (PMID 24437944)
- Hydrogen Peroxide affects positive regulation of tumor necrosis factor production, in Astrocytes, Cell Line (PMID 23691207)
- Resveratrol inhibits the reaction [Hydrogen Peroxide affects positive regulation of tumor necrosis factor production], in Astrocytes, Cell Line (PMID 23691207)
- Hydrogen Peroxide results in increased proteasome core complex assembly, in Retina (PMID 31969611)
- Hydrogen Peroxide affects protein catabolic process, in Liver, Epithelial Cells, Cell Line (PMID 7836468)
- PSMA1 protein affects the reaction [Hydrogen Peroxide affects protein catabolic process], in Liver, Epithelial Cells, Cell Line (PMID 7836468)
- 3,5-dicaffeoylquinic acid methyl ester inhibits the reaction [Hydrogen Peroxide results in increased protein oxidation], in PC12 Cells (PMID 25451577)
- Hydrogen Peroxide results in increased protein oxidation, in PC12 Cells (PMID 24437944, 25065601, 25451577)
- Hydrogen Peroxide results in increased protein oxidation, in Retinal Ganglion Cells (PMID 31969611)
